Tead2 (TEA domain family member 2)
Mus musculus, TRRUST v2

Content: regulatory links found by sentence-based text mining and checked by hand

Activated targets (1):
- Pax3 (paired box 3): PMID 14736747, 17868131

Targets, direction not stated (2):
- Trp53 (transformation related protein 53): PMID 10446138
- Fgfr4 (fibroblast growth factor receptor 4): PMID 16267055
